# NADPH--cytochrome P450 reductase (gene POR, UniProt P16435, HMDBP00183, locus 7q11.2); also called CPR, P450R

Organism: Homo sapiens
EC: 1.6.2.4
Location: Peripheral membrane protein; Endoplasmic reticulum membrane
General function: Involved in oxidoreductase activity
Specific function: This enzyme is required for electron transfer from NADP to cytochrome P450 in microsomes. It can also provide electron transfer to heme oxygenase and cytochrome B5.
Domains: NAD_binding_1 (PF00175), FAD_binding_1 (PF00667), Flavodoxin_1 (PF00258)

## Reactions
NADPH+n oxidized hemoprotein = NADP+n reduced hemoprotein (experimental data)

## Associated metabolites
FAD; Flavin mononucleotide (PMID 10592235); Heme; NADP; NADPH; Menadione; (R)-Lipoic acid; Ferrocytochrome; (S)-Lipoic acid (PMID 16391466, 19548358, 18838505); Mitomycin (PMID 2123741, 2122607); Nilutamide (PMID 1311586); Daunorubicin (PMID 34156, 10543722); Nitrofurantoin (PMID 18206659); Benzphetamine (PMID 1416971, 2434473, 3125159, 3148724, 3924914); Ethylmorphine

## Pathways
Doxorubicin Metabolism Pathway (SMP00650)

## Gene Ontology
Biological process: response to drug; response to nutrient; fatty acid oxidation; negative regulation of apoptotic process; regulation of growth plate cartilage chondrocyte proliferation; cellular response to follicle-stimulating hormone stimulus; cellular response to peptide hormone stimulus; positive regulation of steroid hormone biosynthetic process; flavonoid metabolic process; carnitine metabolic process; negative regulation of cysteine-type endopeptidase activity involved in apoptotic process; positive regulation of chondrocyte differentiation; cellular organofluorine metabolic process; demethylation; internal peptidyl-lysine acetylation; negative regulation of lipase activity; nitrate catabolic process; nitric oxide catabolic process; positive regulation of cholesterol biosynthetic process; positive regulation of monooxygenase activity; positive regulation of smoothened signaling pathway
Cellular component: endoplasmic reticulum membrane; endoplasmic reticulum; mitochondrion
Function: ion binding; cation binding; metal ion binding; binding; nucleotide binding; catalytic activity; transition metal ion binding; oxidoreductase activity; iron ion binding; fmn binding
Molecular function: electron carrier activity; NADP binding; flavin adenine dinucleotide binding; iron ion binding; hydrolase activity; FMN binding; cytochrome-b5 reductase activity; iron-cytochrome-c reductase activity; NADPH-hemoprotein reductase activity
Process: metabolic process; oxidation reduction

## References
PMID 15489334, PMID 12853948, PMID 1550342, PMID 2513880, PMID 10048323, PMID 15264278, PMID 15483095, PMID 15220035, PMID 14758361